TRAPPC8 (trafficking protein particle complex 8)
Signalling relations curated in SPIKE. Organism: Homo sapiens.

Interacts with: TECPR1 (IP) [PMID 20562859]